Irs1 (MGI:MGI:99454)
GO-CAM causal activity model. Organism: Mus musculus.

Annotated activities:
- Irs1 acts causally upstream of or within protein localization to nucleus (occurs in neural stem cell; primary input Yap1) [PMID 19952108]
- Irs1 acts causally upstream of or within positive regulation of mesenchymal cell proliferation (occurs in mammary mesenchyme) [PMID 17662267]
- Irs1 acts causally upstream of or within not insulin secretion [PMID 9062343]
- Irs1 acts causally upstream of or within insulin receptor signaling pathway [PMID 9813005]
- Irs1 acts causally upstream of or within cellular response to insulin stimulus (occurs in adipocyte) [PMID 11375348]
- Irs1 acts causally upstream of or within positive regulation of cell migration [PMID 17662267]
- Irs1 acts causally upstream of or within regulation of gene expression (occurs in adipocyte; input Lipe) [PMID 11375348]
- Irs1 acts causally upstream of or within insulin receptor signaling pathway (occurs in fibroblast) [PMID 15249583]
- Irs1 acts causally upstream of or within mammary gland development (results in development of mammary mesenchyme) [PMID 17662267]
- Irs1 acts causally upstream of or within lipid catabolic process [PMID 11375348]
- Irs1 acts causally upstream of or within mammary gland development (results in development of mammary gland epithelium) [PMID 17662267]
- Irs1 has phosphatidylinositol 3-kinase activator activity; causally upstream of or within positive regulation of phosphatidylinositol 3-kinase/protein kinase B signal transduction (occurs in adipocyte) [PMID 11375348]
- Irs1 has phosphatidylinositol 3-kinase binding; occurs in adipocyte [PMID 11375348]
- Irs1 has protein binding [PMID 9813005]
- Irs1 has protein binding; input Yap1; occurs in neural stem cell [PMID 19952108]
- Irs1 has protein kinase binding [PMID 14733908]
Other statements:
- Irs1 (located in ciliary basal body (part of preadipocyte)) [PMID 19596798]
- Irs1 (located in cytoplasm) [PMID 12878164]
- Irs1 (located in nucleus) [PMID 12878164]
- Irs1 (located in plasma membrane (part of adipocyte)) [PMID 11375348]